mannitol degradation II

Organisms with evidence: Apium graveolens, Cassia coluteoides
Source: PlantCyc 17.0

Reactions in order:
1. NAD+ + D-mannitol <=> aldehydo-D-mannose + H+ + NADH (EC 1.1.1.255; 1.1.1.255-RXN)
   enzyme: mannitol dehydrogenase [Apium graveolens], encoded by MTD; inhibited by D-mannose (competitive), D-threose (competitive); located in cytosol; evidence: PMID 1416989. Note: NAD-dependent mannitol dehydrogenase (MTD) was isolated from celery plants. This monomeric enzyme is responsible for the oxidation of the noncyclic sugar alcohol mannitol to mannose. MTD activity is highest in young actively growing root tips and in young rapidly growing (sink) leaves but is not detected in photosynthetic leaves. Extractable MTD activity from different tissues is inversely correlated to mannitol concentration. In celery suspension cultures, MTD activity is also strongly influenced by carbon source and is highest in mannitol-grown cells. This, however, does not appear to be simple substrate regulation, because in intact plant tissue mannitol concentration is inversely related to MTD activity. Cell cultures containing mannitol plus mannose or mannitol plus sucrose have lower MTD activities than with mannitol alone, suggesting that sugars suppress MTD expression, in agreement with the report that in flowering celery mannitol decreased only after stored sugars fell below 1% of dry weight. The transcriptional downregulation of the MTD gene was shown to be glucose/hexokinase-mediated [PMID 11725947, 8938403]. This enzyme differs from microbial mannitol dehydrogenases (EC1.1.1.67 and 1.1.1.138) which are 2-oxidoreductases (i.e. convert mannitol or mannitol-1-phosphate to fructose or fructose-6-phosphate).
2. aldehydo-D-mannose <=> D-mannopyranose (RXN-14500; spontaneous)
3. D-mannopyranose + ATP => D-mannopyranose 6-phosphate + ADP + H+ (EC 2.7.1.7; MANNKIN-RXN)
   enzyme: hexokinase [Apium graveolens], gene not recorded (protein mannokinase). Note: Hexose-phosphorylating enzymes are often relatively specific for fructose (and related ketoses) or for glucose (and related aldoses like mannose). The Km for their preferred substrate usually lies in the submillimolar range. Since the overall tissue concentration of hexoses in plant tissues is usually higher, it is unlikely that these enzymes will be limited by the concentration of their sugar substrate, unless the local concentration is lower as a result of metabolic compartmentalization. Although hexokinases can use a variety of nucleotides ATP is preferred. Plants usually do not have a mannose-specific kinase. Instead, mannokinase activity is attributed to more general hexokinases. Mannokinase activity (0.03 to 0.1 μmol.min^-1.g^-1 fresh weight) was detected in the petioles of Apium graveolens, but the enzyme has not been purified or characterized.
   enzyme: ATP:D-mannose 6-phosphotransferase [Solanum tuberosum], gene not recorded (protein hexokinase); inhibited by ADP (competitive), β-D-glucose 6-phosphate (noncompetitive); located in cytosol. Note: Hexose-phosphorylating enzymes are often relatively specific for fructose (and related ketoses) or for glucose (and related aldoses like mannose). The Km for their preferred substrate usually lies in the submillimolar range. Since the overall tissue concentration of hexoses in plant tissues is usually higher, it is unlikely that these enzymes will be limited by the concentration of their sugar substrate, unless the local concentration is lower as a result of metabolic compartmentalization. Although hexokinases can use a variety of nucleotides ATP is preferred. The hexokinase HK1 isolated from Solanum tuberosum tubers preferentially catalyzes the conversion of glucose to glucose-6-phosphate. However, it can also convert mannose to its phosphorylated form but not fructose. The activity of HK1 is maximal around pH 8 but decreased strongly between pH 7.5 and 6.5. Although the inhibitory characteristics of glucose-6-phosphate on the activity of HK1 were shown, that of mannose-6-phosphate were not studied. Two more isozymes: HK2 and HK3, have been described of which HK3 displays the best phosphorylation coefficient after HK1 (0.45 and 0.53, respectively, using the phosphorylation coefficient for glucose as reference) when mannose is used as substrate. All three isozymes have identical phosphorylation coefficients. All three isozymes were shown to be Mg2+-dependent although excess of free Mg2+ inhibited activity. All three hexokinases appear to exhibit maximal activity when the concentration of total Mg2+ was about 1.5 mM higher than that of ATP.
   enzyme: ATP:D-mannose 6-phosphotransferase [Nicotiana tabacum], encoded by Hxk2; evidence: PMID 15670855. Note: A cDNA was isolated from a cDNA library of Nicotiana tabacum leaves. The protein was shown to be targeted to the stroma of tobacco chloroplasts in in vitro assays. The protein is processed from a precursor size of 55 kDa to a mature size of 52 kDa. The gene, placed under control of the constitutive 35S CaMV promoter, was transformed into tobacco plants where it was shown to lead to up to sixfold increase in hexokinase activity. The enzyme activity was tested for its substrate specificity. The enzyme was shown to be able to catalyze the phosphorylation of glucose, fructose and mannose.
4. D-mannopyranose 6-phosphate <=> β-D-fructofuranose 6-phosphate (EC 5.3.1.8; MANNPISOM-RXN)
   enzyme: mannose-6-phosphate isomerase [Arabidopsis thaliana], encoded by AT1G67070, AT3G02570
   enzyme: phosphomannose isomerase [Cassia coluteoides], gene not recorded; inhibited by D-mannonate 6-phosphate (competitive), D-erythrose 4-phosphate (competitive), 2-deoxy-6-phospho-D-gluconate (competitive), D-mannitol 1-phosphate (competitive). Note: Phosphomannose isomerase (PMI) is involved in the early steps of the (1->4) β mannan chain of galactomannan by catalyzing the conversion of fructose-6-phosphate to mannose-6-phosphate. It is also involved in the reverse reaction during utilization of mannose. PMI was isolated from germinating Cassia coluteoides seeds. An isozyme of PMI was found in developing Cassia coluteoides pods. Both enzyme displayed maximal activity at pH 7.0, with 50% activity at about pH 6.0, but both showed relatively high activity up to pH 11. Their Km values with mannose-6-phosphate slightly varied from 1600 μM to 1900 μM for the seed and pod isozyme, respectively.
   enzyme: phosphomannose isomerase [Apium graveolens], gene not recorded. Note: Phosphomannose isomerase (PMI) is involved in the early steps of the (1->4) β mannan chain of galactomannan by catalyzing the conversion of fructose-6-phosphate to mannose-6-phosphate. It is also involved in the reverse reaction during utilization of mannose. Very high PMI activity (0.5 to 1.0 μmol.min^-1.g^-1 fresh weight) was detected in the petioles of Apium graveolens. The enzyme has not been purified.

Genes (4): MTD, Hxk2, AT1G67070, AT3G02570

Identifier: PWY-3861
Pathway class: mannitol degradation
Linked pathways: β-D-fructofuranose 6-phosphate -> glycolysis II (from fructose 6-phosphate)
Expected taxonomic range: Tracheophyta
References: PMID 11725947

Summary:
Of the ten existing hexitols (allitol, D-altritol, L-altritol, D-sorbitol, L-sorbitol, D-mannitol, L-mannitol, D-Iditol, L-iditol and galactitol) only three occur naturally - D-mannitol, D-sorbitol (also known as D-glucitol), and galactitol (owing to symmetry, D- and L-galactitol are identical). D-mannitol is the most abundant polyol in nature, and is found in bacteria, fungi, algae, lichens and vascular plants. Many higher plants are known to contain mannitol. In several plant species (including Apium graveolens (celery), Ligustrum vulgare L. (privet), Fraxinus Americana L. (white ash), and Syringa vulgaris L. (lilac)mannitol is a major photoassimilate that is translocated through the phloem and stored in various sink tissues. Mannitol is thought to serve as a C storage compound or for storage of reducing power due to its capacity to be oxidized to its respective aldose or ketose sugar in a process that generates NADH [PMID 1416989], thus giving a higher net ATP yield than the catabolism of an equal amount of sucrose. In vascular plants, mannitol is oxidized directly to mannose by the catalytic activity of NAD-dependent mannitol dehydrogenase (MTD; to date, the best characterized enzyme of the pathway [PMID 11725947]), a 1-oxidoreductase. This enzyme differs from microbial mannitol dehydrogenases which are 2-oxidoreductases converting mannitol or mannitol-1-phosphate to fructose or fructose-6-phosphate, respectively. MTD catalyzes the first committed step of translocated mannitol to the central metabolism.
